Type: protein
Organism: Homo sapiens

Curated causal relations that act on it:
CDK1 (Cyclin-dependent kinase 1) down-regulates the activity of [this protein] by phosphorylation at Ser768 (TPTKAPYsPTTSKEK), Thr761 (GPSSAPAtPTKAPYS).
  Evidence (PMID 23500464): We clarified that VCIP135, an essential factor in both p97 membrane fusion pathways, is phosphorylated on Threonine-760 and Serine-767 by Cdc2 at mitosis and that this phosphorylated VCIP135 does not bind to p97.

Regulated entity: VCPIP1
Identifier: Q96JH7
Protein name: Deubiquitinating protein VCPIP1